ING1: pathway-derived functional interactions
Reactome functional interaction network. Organism: Homo sapiens.

- ING1 is acted on by [expression control] FOS, NFYB, PAX5, SP1, TBP.